Reaction: NADPH + S-Nitrosoglutathione <-> NADP+ + Glutathione sulfinamide (SABIO-RK)

Homo sapiens: alcohol dehydrogenase (EC 1.1.1.1).
  - S-Nitrosoglutathione + NADPH => Glutathione sulfinamide + NADP+; rate law Michaelis-Menten; recombinant; pH 7.5, 25 °C; kcat/Km(NADPH) 1e+04 M^-1 s^-1, Km(NADPH) 0.005 M, concentration(S-Nitrosoglutathione) 0.0005 M